Organisms with evidence: Pigmentiphaga sp. DL-8
Source: MetaCyc
The source copy stores no step order; order and directions below are inferred from shared metabolites.

Reaction steps:
1. chlorzoxazone + H2O => 2-amino-5-chlorophenyl carbonate + H+ (EC 3.5.2.M1)
   enzyme: chlorzoxazone hydrolase [Pigmentiphaga sp. DL-8], encoded by cbaA (A0A0S1RTU7); cofactors: Zn2+
2. 2-amino-5-chlorophenyl carbonate + H+ => 2-amino-5-chlorophenol + CO2 (spontaneous)

Genes (1): cbaA

This is the pathway chlorzoxazone degradation

Identifier: PWY-7823
Synonyms: chlorzoxazone degradation,6-chloro-2-benzoxazolinone degradation
Pathway class: Chloroaromatic Compound Degradation
Expected taxonomic range: Bacteria
